Curated chemical-gene interactions, Comparative Toxicogenomics Database
Organism: Homo sapiens

The compound analog results in decreased expression of protein:
- CCNA2, CCNE1 (PMID 35921948)

The compound analog results in increased expression of protein:
- CDKN1A, CDKN1B (PMID 35921948)

The compound analog results in decreased expression of protein modified form:
- CASP8 (PMID 35921948)

Interactions in context:
- [[the compound analog results in decreased expression of CASP8 protein modified form] which results in increased cleavage of and results in increased activity of CASP9 protein] which results in increased cleavage of and results in increased activity of CASP3 protein (PMID 35921948)
- [the compound analog results in decreased expression of CASP8 protein modified form] which results in increased cleavage of and results in increased activity of CASP9 protein (PMID 35921948)

Effects on cell and tissue processes:
- the compound analog results in decreased cell cycle phase transition, in Ovary, Cell Line, Tumor (PMID 35921948)
- the compound analog results in increased positive regulation of apoptotic process, in Ovary, Cell Line, Tumor (PMID 35921948)
- the compound analog results in decreased positive regulation of cell population proliferation, in Ovary, Cell Line, Tumor (PMID 35921948)
- Acetylcysteine inhibits the reaction [the compound analog results in increased positive regulation of reactive oxygen species biosynthetic process], in Ovary, Cell Line, Tumor (PMID 35921948)
- the compound analog results in increased positive regulation of reactive oxygen species biosynthetic process, in Ovary, Cell Line, Tumor (PMID 35921948)

Compound: selenobiotin (MeSH C013677)
